octanoate (cpd03846) in ModelSEED biochemistry

formula C8H15O2, charge -1, mass 143.0; SMILES CCCCCCCC(=O)[O-]; InChIKey WWZKQHOCKIZLMA-UHFFFAOYSA-M

Synonyms: 1-heptanecarboxylate; 1-heptanecarboxylic acid; C-8 acid; CH3-[CH2]6-COO(-); Caprylic acid; Octanoic acid; Octylic acid; caprilate

KEGG C06423; MetaCyc CPD-195; ChEBI 25646; BiGG octa

Formed in:
- H2O + Octanoyl-ACP <=> H+ + octanoate + ACP (rxn08438, EC 3.1.2.-, 3.1.2.14)
- H2O + Octanoyl-CoA => CoA + H+ + octanoate (rxn08447)
- octanoate [inside] <=> octanoate [outside] (rxn09036)
- 6 NADPH + Acetyl-CoA + 8 H+ + 3 Malonyl-CoA => 2 H2O + 6 NADP + 4 CoA + 3 CO2 + octanoate (rxn09420)
- H2O + NAD + octanal <=> NADH + 2 H+ + octanoate (rxn09975, EC 1.2.1.3)
- gamma-Coniceine => octanoate (rxn12152)
- O2 + 1-Octanal + FMNH2 => H2O + FMN + H+ + octanoate (rxn12232)
- H2O + NAD + 1-Octanal => NADH + 2 H+ + octanoate (rxn12234, EC 1.2.1.3)
- H+ [outside] + octanoate [third compartment] <=> H+ [inside] + octanoate [inside] (rxn12395)
- H2O + AI-1-2 (Vibrio fischeri) <=> 2-Aminobutan-4-olide + octanoate (rxn18177, EC 3.5.1.97)
- NAD + 1-Octanal => NADH + octanoate (rxn30757)
- H2O + NADP + 1-Octanal => NADPH + 2 H+ + octanoate (rxn36495, EC 1.2.1.5)
- H2O + (E)-4-[[3-(acetylhydroxyamino)propyl]-amino]-2-hydroxy-2-[2-[3-[hydroxy(1-oxo-2-decenyl)amino]propyl]amino]-2-oxoethyl]-4-oxobutanoic acid => H+ + octanoate + rhizobactin 1021 core (rxn42952)
- H2O + AI-1-2 (Vibrio fischeri) <=> octanoate + L-Homoserine lactone (rxn48274)
- H2O + Tricaprilin => H+ + octanoate + 1,2-dicapryloyl-sn-glycerol (rxn51105)
- H2O + Tricaprilin => H+ + octanoate + 2,3-dioctanoyl-sn-glycerol (rxn51106)
- H2O + 1-octanoylglycerol => H+ + Glycerol + octanoate (rxn51900)
- H2O + N-octanoylsphing-4-enine <=> Sphingoid + octanoate (rxn52021)
- H2O + an octanoate ester <=> Alcohol + H+ + octanoate (rxn52453)
- H2O + Tricaprilin <=> H+ + octanoate + dioctanoylglycerol (rxn52521)
- H2O + dioctanoylglycerol <=> H+ + octanoate + octanoylglycerol (rxn52525)
- H2O + 1,2-dioctanoyl-3-O-beta-D-galactosyl-sn-glycerol => H+ + octanoate + 2-octanoyl-3-O-beta-D-galactosyl-sn-glycerol (rxn52626)
- H2O + 1,2-dioctanoyl-3-O-[alpha-D-galactosyl-(1->6)-beta-D-galactosyl]-sn-glycerol => H+ + octanoate + 2-octanoyl-3-O-[alpha-D-galactosyl-(1->6)-beta-D-galactosyl]-sn-glycerol (rxn52627)
- H2O + octanoylglycerol <=> H+ + Glycerol + octanoate (rxn52636)
- H2O + 1,2-dioctanoyl-3-O-[alpha-D-galactosyl-(1->6)-beta-D-galactosyl]-sn-glycerol <=> H+ + octanoate + octanoyl-3-O-[alpha-D-galactosyl-(1->6)-beta-D-galactosyl]-sn-glycerol (rxn52675)
- H2O + 1,2-dioctanoyl-3-O-beta-D-galactosyl-sn-glycerol <=> H+ + octanoate + octanoyl-3-(beta-D-galactosyl)-sn-glycerol (rxn52676)
- H2O + 1-octadecanoyl-2-octanoyl-sn-glycero-3-phosphocholine => H+ + octanoate + 1-18:0-lysoPC (rxn53707)
- H2O + N-octanoylanthranilate <=> H+ + Anthranilate + octanoate (rxn54858)
Consumed in:
- ATP + octanoate + ACP <=> PPi + AMP + Octanoyl-ACP (rxn08022, EC 6.2.1.20, 6.2.1.47)
- ATP [inside] + CoA [inside] + H+ [inside] + octanoate [outside] <=> PPi [inside] + AMP [inside] + H+ [outside] + Octanoyl-CoA [inside] (rxn08457, EC 6.2.1.3)
- 2 NADPH + 3 H+ + Malonyl-CoA + octanoate => H2O + 2 NADP + CoA + CO2 + Decanoate (rxn09443)
- ATP + CoA + octanoate <=> PPi + AMP + Octanoyl-CoA (rxn09444, EC 6.2.1.3)
- 10 NADPH + 15 H+ + 4 Malonyl-CoA + D-methylmalonyl-CoA + octanoate <=> 5 H2O + 10 NADP + 5 CoA + 5 CO2 + 10-methylstearic acid (rxn10682)
- ATP + octanoate + Lipoyl-Protein <=> PPi + AMP + Octanoylated-domains (rxn26097)
- ATP + CoA + 4 H+ + octanoate <=> PPi + AMP + capryloyl-CoA (rxn28138, EC 6.2.1.3)
- NADPH + octanoate => H2O + NADP + 6 H+ + alpha-Tolualdehyde (rxn36496, EC 1.2.1.5)
- NADH + octanoate => H2O + NAD + 6 H+ + alpha-Tolualdehyde (rxn36497, EC 1.2.1.3, 1.2.1.5)
- ATP + octanoate + BCCP-monomers <=> PPi + AMP + H+ + Octanoylated-domains (rxn44377)
- ATP [inside] + CoA [inside] + H+ [outside] + octanoate [outside] <=> PPi [inside] + AMP [inside] + H+ [inside] + Octanoyl-CoA [inside] (rxn53209)
- ATP + H+ + octanoate <=> PPi + octanoyl-AMP (rxn55765)
- ATP + NADPH + H+ + octanoate <=> NADP + PPi + AMP + 1-Octanal (rxn56630)